MNXR200163: reaction in the MetaNetX namespace

Reaction: 9-dehydro-31-O-demethyl-ascomycin (MNXM1559948) + 2 an oxidized ferredoxin [iron-sulfur] cluster (MNXM178) + H2O (WATER) = 9-deoxo-31-O-demethyl-ascomycin (MNXM1559949) + 2 a reduced ferredoxin [iron-sulfur] cluster (MNXM169) + 2 H(+) (MNXM1) + O2 (MNXM735438)
Mass and charge balanced.
Compounds:
- 9-dehydro-31-O-demethyl-ascomycin (MNXM1559948; metacycM:CPD-26182), C42H69NO12, charge 0, SMILES CC[C@@H]1/C=C(\C)C[C@H](C)C[C@H](OC)[C@H]2O[C@@](O)(C(O)C(=O)N3CCCC[C@H]3C(=O)O[C@H](/C(C)=C/[C@@H]3CC[C@@H](O)[C@H](O)C3)[C@H](C)[C@@H](O)CC1=O)[C@H](C)C[C@@H]2OC
- an oxidized ferredoxin [iron-sulfur] cluster (MNXM178; metacycM:Oxidized-ferredoxins), Fe2S2*8, charge 2, SMILES [*][*][Fe+3]1([*][*])[S-2][Fe+3]([*][*])([*][*])[S-2]1
- H2O (WATER; mnx:WATER), H2O, charge 0, SMILES [H]O[H]
- 9-deoxo-31-O-demethyl-ascomycin (MNXM1559949; metacycM:CPD-26183), C42H69NO11, charge 0, SMILES CC[C@@H]1/C=C(\C)C[C@H](C)C[C@H](OC)[C@H]2O[C@@](O)(CC(=O)N3CCCC[C@H]3C(=O)O[C@H](/C(C)=C/[C@@H]3CC[C@@H](O)[C@H](O)C3)[C@H](C)[C@@H](O)CC1=O)[C@H](C)C[C@@H]2OC
- a reduced ferredoxin [iron-sulfur] cluster (MNXM169; metacycM:Reduced-ferredoxins), Fe2S2*8, charge 1, SMILES [*][*][Fe+2]1([*][*])[S-2][Fe+3]([*][*])([*][*])[S-2]1
- H(+) (MNXM1; mnx:PROTON), H, charge 1, SMILES [H+]
- O2 (MNXM735438; chebi:15379), O2, charge 0, SMILES O=O

The same reaction in each source database:
- MetaCyc RXN-23620: 9-deoxo-31-O-demethyl-ascomycin + dioxygen + 2 a reduced ferredoxin [iron-sulfur] cluster + 2 H+ => 9-dehydro-31-O-demethyl-ascomycin + H2O + 2 an oxidized ferredoxin [iron-sulfur] cluster
